cobaltous chloride
Equus caballus, Comparative Toxicogenomics Database, MeSH C018021

Interactions in context:
- [Oxygen deficiency co-treated with cobaltous chloride] results in increased expression of SLC2A1 mRNA (PMID 18973239)
